Candidate Homo sapiens genes, from OCR of the figure and alias matching: NAB2, NEK2, ENG, E2F4, DCN, BIK, BCL2A1, ETV4, RELA, CXCL10

Caption: Network mapping of genes with >5-fold expression change using IPA. PTGS2 and DCN (arrows) connect the top two networks identified by IPA. Shades of red, genes with >5-fold higher expression in the tumors; shades of green, >5-fold decrease in expression in the tumors relative to the normal rectal mucosa. Gene names and the actual fold changes are indicated.
Paper: Aneuploidy-Dependent Massive Deregulation of the Cellular Transcriptome and Apparent Divergence of the Wnt/β-catenin Signaling Pathway in Human Rectal Carcinomas. Marian Grade, et al. Cancer Res. ;66(1):267-282. PMC4737482, F1
Pathway figure: Network mapping of genes with >5-fold expression change using IPA
